# Chloramphenicol succinate Action Pathway (PW127417)

Organism: Homo sapiens
Category: Drug Action

## Description
CS is a prodrug of chloramphenicol

## Compounds and other labels in the diagram
Bacterial Ribosome; Chloramphenicol